Pathway: L-valine biosynthesis
Organism: Salinispora arenicola (strain CNS-205)

Class: Amino-acid biosynthesis

Sub-pathway: L-valine from pyruvate
Step 2 of 4: Ketol-acid reductoisomerase (NADP(+)), gene ilvC (Sare_1125), UniProt A8M5F9, EC 1.1.1.86
  (2R)-2,3-dihydroxy-3-methylbutanoate + NADP(+) = (2S)-2-acetolactate + NADPH + H(+) [RHEA:22068]
  (2R,3R)-2,3-dihydroxy-3-methylpentanoate + NADP(+) = (S)-2-ethyl-2-hydroxy-3-oxobutanoate + NADPH + H(+) [RHEA:13493]
  Cofactors: Mg(2+)
  Function: Involved in the biosynthesis of branched-chain amino acids (BCAA). Catalyzes an alkyl-migration followed by a ketol-acid reduction of (S)-2-acetolactate (S2AL) to yield (R)-2,3-dihydroxy-isovalerate. In the isomerase reaction, S2AL is rearranged via a Mg-dependent methyl migration to produce 3-hydroxy-3-methyl-2-ketobutyrate (HMKB). In the reductase reaction, this 2-ketoacid undergoes a metal-dependent reduction by NADPH to yield (R)-2,3-dihydroxy-isovalerate.
  Evidence for the pathway: by sequence model
Step 3 of 4: Dihydroxy-acid dehydratase, gene ilvD (Sare_1121), UniProt A8M5F5, EC 4.2.1.9
  (2R)-2,3-dihydroxy-3-methylbutanoate => 3-methyl-2-oxobutanoate + H2O [RHEA:24809]
  (2R,3R)-2,3-dihydroxy-3-methylpentanoate => (S)-3-methyl-2-oxopentanoate + H2O [RHEA:27694]
  Cofactors: [2Fe-2S] cluster, Mg(2+)
  Evidence for the pathway: by sequence model
